PIAS1 (Homo sapiens): relations recorded in PhosphoSitePlus

PIAS1 has its phosphorylation controlled by CSNK2A1 [PMID 19217413, 19651622, 20363803, 21406692, 21983960, 22424773 and 3 more]; GSK3B [PMID 26157031]; MAPKAPK2 [PMID 18669648, 23202365]; PRKAA1 [PMID 19690332, 21983960, 23749302, 24719451, 27251275, 27256105].